2-O-(6-O-Acyl-alpha-D-mannosyl)-6-O-alpha-D-mannosyl-1-phosphatidyl-1D-myo-inositol
KEGG compound C21608

[Properties]
- Formula: C24H36O24PR3

[Reactions]
- GDP-mannose + 2-O-(6-O-Acyl-alpha-D-mannosyl)-1-phosphatidyl-1D-myo-inositol <=> GDP + 2-O-(6-O-Acyl-alpha-D-mannosyl)-6-O-alpha-D-mannosyl-1-phosphatidyl-1D-myo-inositol (R11704, EC 2.4.1.346)
- Acyl-CoA + 2,6-Di-O-alpha-D-mannosyl-1-phosphatidyl-1D-myo-inositol <=> CoA + 2-O-(6-O-Acyl-alpha-D-mannosyl)-6-O-alpha-D-mannosyl-1-phosphatidyl-1D-myo-inositol (R11781, EC 2.3.1.265)

[Pathways]
- Lipoarabinomannan (LAM) biosynthesis (map00571)
- Metabolic pathways (map01100)
- Tuberculosis (map05152)

[Classification]
- Lipids > GP  Glycerophospholipids > GP15 Glycerophosphoinositolglycans > GP1501 Diacylglycerophosphoinositolglycans

[Comment]
- Same as: G13108

[Cross-references]
- PubChem: 340125666
